BCL2L12
Organism: Homo sapiens
Identifier: Q9HB09
Protein name: Bcl-2-like protein 12

Regulation collected from pathway and interaction resources:
- GSK3B (Glycogen synthase kinase-3 beta) activates BCL2L12 [HINT, PhosphoSite, REACH, RLIMS-P, SIGNOR, Sparser, iPTMnet; PMID 22262180, 29749471]
- E2F4 (Transcription factor E2F4) regulates transcription of BCL2L12 [ARACNe-GTEx, HTRIdb, PAZAR, ReMap, DoRothEA confidence B; PMID 17531812]
- MYC (Myc proto-oncogene protein) induces transcription of BCL2L12 [DoRothEA-A, HTRI, HTRIdb, RegNetwork, TRED, DoRothEA confidence A; PMID 12695333]
- hsa-miR-125a targets the mRNA of BCL2L12 [miRTarBase; PMID 26297542]
- Binding partners, no direction known: BCL2L1 [HPRD, SPIKE; PMID 11283018, 16189514]

Intercellular roles and location: intracellular